# Frovatriptan succinate (USAN)
KEGG drug D04264
Also called: Frovatriptan succinate hydrate; Frova (TN)

[Properties]
  Formula: C14H17N3O. C4H6O4. H2O
  Exact mass: 379.1743
  Mol weight: 379.41

[Efficacy]
  Antimigraine, Serotonin receptor agonist

[Targets]
  HTR1B
  HTR1D

[Pathways of the targets]
  Neuroactive ligand-receptor interaction (hsa04080)
  Serotonergic synapse (hsa04726)

[Class]
  Analgesic
  DG01484  5-HT1B-receptor agonist
  DG01485  5-HT1D-receptor agonist
  DG01518  5-HT1B/1D-receptor agonist
  DG01943  Triptan

[Classification]
  Anatomical Therapeutic Chemical (ATC) classification > N NERVOUS SYSTEM > N02 ANALGESICS > N02C ANTIMIGRAINE PREPARATIONS > N02CC Selective serotonin (5HT1) agonists > N02CC07 Frovatriptan
  USP drug classification > Antimigraine Agents > Serotonin (5-HT) Receptor Agonists > Frovatriptan
  Drug groups > Analgesic > DG01484  5-HT1B-receptor agonist > DG00841  Frovatriptan
  Drug groups > Analgesic > DG01485  5-HT1D-receptor agonist > DG00841  Frovatriptan
  Drug groups > Analgesic > DG01518  5-HT1B/1D-receptor agonist > DG00841  Frovatriptan
  Drug groups > Analgesic > DG01943  Triptan > DG00841  Frovatriptan
  Target-based classification of drugs > G Protein-coupled receptors > Rhodopsin family > Serotonin > HTR1B
  Target-based classification of drugs > G Protein-coupled receptors > Rhodopsin family > Serotonin > HTR1D
  New drug approvals in the USA [br08319.html] > New molecular entities and new therapeutic biological products
  New drug approvals in the USA, Europe and Japan [br08328.html] > Approval dates by FDA, EMA and PMDA

[Comment]
  Sumatriptan derivative
  acute treatment of migraine with or without aura
  ATC code: N02CC07
  Chemical structure group: DG00841
  Product (DG00841): D04264<US>

[Cross-references]
  CAS: 158930-17-7
  PubChem: 47206203
  LigandBox: D04264
